RHEA:37651: 1-(9Z-octadecenoyl)-sn-glycero-3-phospho-(1'-sn-glycerol) + (9Z)-octadecenoyl-CoA = 1,2-di-(9Z-octadecenoyl)-sn-glycero-3-phospho-(1'-sn-glycerol) + CoA

Left side:
- 1-(9Z-octadecenoyl)-sn-glycero-3-phospho-(1'-sn-glycerol) [1-(9Z-octadecenoyl)-sn-glycero-3-phospho-(1'-sn-glycerol)(1−)]: CHEBI:72828; formula C24H46O9P, charge -1; SMILES CCCCCCCC/C=C\CCCCCCCC(=O)OC[C@@H](O)COP(=O)([O-])OC[C@@H](O)CO
- (9Z)-octadecenoyl-CoA [oleoyl-CoA(4−)]: CHEBI:57387; formula C39H64N7O17P3S, charge -4; SMILES CCCCCCCC/C=C\CCCCCCCC(=O)SCCNC(=O)CCNC(=O)[C@H](O)C(C)(C)COP(=O)([O-])OP(=O)([O-])OC[C@H]1O[C@@H](n2cnc3c(N)ncnc32)[C@H](O)[C@@H]1OP(=O)([O-])[O-]
Right side:
- 1,2-di-(9Z-octadecenoyl)-sn-glycero-3-phospho-(1'-sn-glycerol) [1,2-dioleoyl-sn-glycero-3-phospho-(1'-sn-glycerol)(1−)]: CHEBI:75163; formula C42H78O10P, charge -1; SMILES CCCCCCCC/C=C\CCCCCCCC(=O)OC[C@H](COP(=O)([O-])OC[C@@H](O)CO)OC(=O)CCCCCCC/C=C\CCCCCCCC
- CoA [coenzyme A(4−)]: CHEBI:57287; formula C21H32N7O16P3S, charge -4; SMILES CC(C)(COP(=O)([O-])OP(=O)([O-])OC[C@H]1O[C@@H](n2cnc3c(N)ncnc32)[C@H](O)[C@@H]1OP(=O)([O-])[O-])[C@@H](O)C(=O)NCCC(=O)NCCS
Reaction SMILES (left to right): CCCCCCCC/C=C\CCCCCCCC(=O)OC[C@@H](O)COP(=O)([O-])OC[C@@H](O)CO.CCCCCCCC/C=C\CCCCCCCC(=O)SCCNC(=O)CCNC(=O)[C@H](O)C(C)(C)COP(=O)([O-])OP(=O)([O-])OC[C@H]1O[C@@H](N2C=NC3=C2N=CN=C3N)[C@H](O)[C@@H]1OP(=O)([O-])[O-]>>CCCCCCCC/C=C\CCCCCCCC(=O)OC[C@H](COP(=O)([O-])OC[C@@H](O)CO)OC(=O)CCCCCCC/C=C\CCCCCCCC.CC(C)(COP(=O)([O-])OP(=O)([O-])OC[C@H]1O[C@@H](N2C=NC3=C2N=CN=C3N)[C@H](O)[C@@H]1OP(=O)([O-])[O-])[C@@H](O)C(=O)NCCC(=O)NCCS
Status: approved, chemically balanced.
Specific form of: 1-acyl-sn-glycero-3-phospho-(1'-sn-glycerol) + an acyl-CoA = a 1,2-diacyl-sn-glycero-3-phospho-(1'-sn-glycerol) + CoA (RHEA:33203)

Enzymes curated in Swiss-Prot (7 proteins, 5 organisms):
- Drosophila melanogaster (Fruit fly): oys, Lysophospholipid acyltransferase 6 (Q6NN55; physiological direction left-to-right; experimental; PMID:19864461)
- Homo sapiens (Human): LCLAT1, Lysocardiolipin acyltransferase 1 (Q6UWP7; physiological direction left-to-right; experimental; PMID:19075029); LPGAT1, Acyl-CoA:lysophosphatidylglycerol acyltransferase 1 (Q92604; physiological direction left-to-right; experimental; PMID:15485873)
- Danio rerio (Zebrafish) (Brachydanio rerio): lclat1, Lysocardiolipin acyltransferase 1 (Q6NYV8; physiological direction left-to-right; by similarity)
- Gallus gallus (Chicken): LCLAT1, Lysocardiolipin acyltransferase 1 (Q5F3X0; physiological direction left-to-right; by similarity)
- Mus musculus (Mouse): Lclat1, Lysocardiolipin acyltransferase 1 (Q3UN02; physiological direction left-to-right; by similarity); Lpgat1, Acyl-CoA:lysophosphatidylglycerol acyltransferase 1 (Q91YX5; physiological direction left-to-right; by similarity)

Literature: PMID:19075029, PMID:15485873, PMID:19864461
